Candidate Homo sapiens genes, from OCR of the figure and alias matching: NGFR, NTRK1, NGF

Caption: Diagram of model 2. (1) refers to compartment 1, the extra cellular body water compartment of 15 l. (2) is the neuronal intracellular compartment (0.001 l). Detailed descriptions of parameters and values used are given in the electronic supplementary material. I refers to a Mg.ATP non-competitive inhibitor of TrkA kinase and is assumed to be in rapid equilibrium between the compartments. The grey box labelled model 1 indicates that the components of model 1 are included in compartment 2.
Paper: Systems pharmacology of the nerve growth factor pathway: use of a systems biology model for the identification of key drug targets using sensitivity analysis and the integration of physiology and pharmacology. Neil Benson, et al. Interface Focus. 2013 Apr 6;3(2):20120071. PMC3638475, Scheme 1
Pathway figure: Diagram of model 2
